Reaction: 1,2-Diacyl-sn-glycerol(18:2(9Z,12Z)/14:0) + phosphate = 1-9,12-octadecadienoyl-2-tetradecanoyl-sn-glycerol-3-phosphate + H2O
Not balanced or not checked.
Compounds:
- 1,2-Diacyl-sn-glycerol(18:2(9Z,12Z)/14:0) (MNXM1091551; biggM:12dgr182n6140)
- phosphate (MNXM9; chebi:43474), HO4P, charge -2, SMILES [H]OP(=O)([O-])[O-]
- 1-9,12-octadecadienoyl-2-tetradecanoyl-sn-glycerol-3-phosphate (MNXM1093561; biggM:pa182n6140)
- H2O (WATER; mnx:WATER), H2O, charge 0, SMILES [H]O[H]

The same reaction in each source database:
- BiGG: Phosphate + 1,2-Diacyl-sn-glycerol(18:2(9Z,12Z)/14:0) = H2O H2O + 1-9,12-octadecadienoyl-2-tetradecanoyl-sn-glycerol-3-phosphate

Names: Phosphatidate phosphatase(18:2(9Z,12Z)/14:0)

Source identifiers: BiGG PAPA_LNA_MYRS_c
MetaNetX MNXR160266
